Riboflavin biosynthesis in Prosthecochloris aestuarii (strain DSM 271 / SK 413)

Class: Cofactor biosynthesis

Sub-pathway: 2-hydroxy-3-oxobutyl phosphate from D-ribulose 5-phosphate
Step 1 of 1: Riboflavin biosynthesis protein RibBA, gene ribBA (Paes_0583), UniProt B4S5Y8, EC 4.1.99.12, 3.5.4.25
  D-ribulose 5-phosphate = (2S)-2-hydroxy-3-oxobutyl phosphate + formate + H(+) [RHEA:18457]
  GTP + 4 H2O = 2,5-diamino-6-hydroxy-4-(5-phosphoribosylamino)-pyrimidine + formate + 2 phosphate + 3 H(+) [RHEA:23704]
  Cofactors: Mg(2+), Mn(2+), Zn(2+)
  Evidence for the pathway: by sequence model

Sub-pathway: 5-amino-6-(D-ribitylamino)uracil from GTP
Step 1 of 4: Riboflavin biosynthesis protein RibBA, gene ribBA (Paes_0583), UniProt B4S5Y8, EC 4.1.99.12, 3.5.4.25
  D-ribulose 5-phosphate = (2S)-2-hydroxy-3-oxobutyl phosphate + formate + H(+) [RHEA:18457]
  GTP + 4 H2O = 2,5-diamino-6-hydroxy-4-(5-phosphoribosylamino)-pyrimidine + formate + 2 phosphate + 3 H(+) [RHEA:23704]
  Cofactors: Mg(2+), Mn(2+), Zn(2+)
  Function: Catalyzes the conversion of D-ribulose 5-phosphate to formate and 3,4-dihydroxy-2-butanone 4-phosphate.
  Function: Catalyzes the conversion of GTP to 2,5-diamino-6-ribosylamino-4(3H)-pyrimidinone 5'-phosphate (DARP), formate and pyrophosphate.
  Evidence for the pathway: by sequence model

Sub-pathway: riboflavin from 2-hydroxy-3-oxobutyl phosphate and 5-amino-6-(D-ribitylamino)uracil
Step 1 of 2: 6,7-dimethyl-8-ribityllumazine synthase, gene ribH (Paes_0257), UniProt B4S3W8, EC 2.5.1.78
  (2S)-2-hydroxy-3-oxobutyl phosphate + 5-amino-6-(D-ribitylamino)uracil = 6,7-dimethyl-8-(1-D-ribityl)lumazine + phosphate + 2 H2O + H(+) [RHEA:26152]
  Function: Catalyzes the formation of 6,7-dimethyl-8-ribityllumazine by condensation of 5-amino-6-(D-ribitylamino)uracil with 3,4-dihydroxy-2-butanone 4-phosphate. This is the penultimate step in the biosynthesis of riboflavin.
  Evidence for the pathway: by sequence model
